# Adenoma, Basal Cell
Organism: Homo sapiens
Source: DisGeNet, disease

Members (32):
ABCG2, AIP, ALOX5, AMACR, APC, ATP1A1, ATP2A3, ATP2B3, BCL2, BCL2L1, CACNA1D, CTNNB1, CYP1B1, GJA1, GJB1, IGF1, KCNJ5, KRAS, MTRR, MUC2, NF1, PRL, PTMA, SELENOP, SLC19A1, SUZ12, TCN2, TP53, TRPM7, TSHR, TXNRD1, VHL